Time Is of the Essence—Early Activation of the Mevalonate Pathway in Apple Challenged With Gray Mold Correlates With Reduced Susceptibility During Postharvest Storage
Time Is of the Essence—Early Activation of the Mevalonate Pathway in Apple Challenged With Gray Mold Correlates With Reduced Susceptibility During Postharvest Storage. Matthias Naets, et al. Front Microbiol. 2022;13:797234. PMC9133740, F4

Overview of the regulation of the phenylpropanoid pathway in B. cinerea inoculated apples. Heat maps were constructed from genes with significant differential expression. PAL, Phenylalanine ammonia-lyase; C4H, Trans-cinnamate 4-monooxygenase; 4CL, 4-Coumarate:CoA ligase; 4C-CoA, 4-Coumaroyl-CoA; C3H, 4-Coumarate 3-hydroxylase; HCT, Hydroxycinnamoyl-CoA shikimate:quinate hydroxycinnamoyl-transferase; COMT, Caffeic acid/5-hydroxyferulic acid O-methyltransferase; CALDH, Coniferyl-aldehyde dehydrogenase; 4CAld, 4-Coumaraldehyde; NaCha, Naringenin chalcone; 4CSh, 4-Coumaroyl shikimic acid; 4CQA, 4-Coumaroyl quinic acid; CSh, Caffeoyl shikimate; CaAld, Caffeylaldehyde; CoAld: Coniferaldehyde; 5OHFA, 5-Hydroxyferulic acid; 5OHCoAld, 5-Hydroxyconiferylaldehyde. Another class of secondary metabolic compounds are alkaloids. This is a diverse group of nitrogen containing molecules, often with a function in plant defense. Our expression set suggests that biosynthesis of tropane alkaloids is upregulated in B. cinerea infected tissue. ARGININE DECARBOXYLASE (AGD) was significantly upregulated (2/2). AGD converts Arginine into agmatine, which can be further converted into putrescine and finally tropinone. Our data contained 9 DEGs for TROPINONE REDUCTASE I (TR-I; 16 genes) which reduces tropinone to tropine.
